EC 3.1.3.29: N-acylneuraminate-9-phosphatase (BRENDA)
KEGG pathways: Amino sugar and nucleotide sugar metabolism; Aminobenzoate degradation; Biosynthesis of secondary metabolites; Carbon fixation in photosynthetic organisms; Fructose and mannose metabolism; Glycerolipid metabolism; Glycine, serine and threonine metabolism; Glycolysis / Gluconeogenesis; Glyoxylate and dicarboxylate metabolism; Methane metabolism; Microbial metabolism in diverse environments; Pentose phosphate pathway; Purine metabolism; Starch and sucrose metabolism
MetaCyc pathways: 1,3-propanediol biosynthesis (engineered); ATP biosynthesis; CMP-N-acetylneuraminate biosynthesis I (eukaryotes); Calvin-Benson-Bassham cycle; D-sorbitol biosynthesis I; L-serine biosynthesis I; L-serine biosynthesis II; formaldehyde assimilation III (dihydroxyacetone cycle); gluconeogenesis I; gluconeogenesis III; glucose and glucose-1-phosphate degradation; glycolysis I (from glucose 6-phosphate); glycolysis II (from fructose 6-phosphate); photorespiration I; photorespiration II; photorespiration III; sucrose biosynthesis I (from photosynthesis)
BRENDA pathways: degradation of aromatic, nitrogen containing compounds; degradation of pentoses; glycolysis; oxidative phosphorylation; photosynthesis; serine metabolism

Jourdian, G.W.; Swanson, A.; Watson, D.; Roseman, S. N-Acetylneuraminic (sialic) acid 9-phosphatase (1966), Methods Enzymol., 8, 205-208.
Organisms: Homo sapiens
Natural substrates and products: N-acetylneuraminate 9-phosphate + H2O -> ? (N-acetylneuraminic acid synthesis)
Substrates and products: N-acetylneuraminate 9-phosphate + H2O -> N-acetylneuraminate + phosphate; N-glycolylneuraminic acid 9-phosphate + H2O -> N-glycolylneuraminate + phosphate (91% activity relative to N-acetylneuraminate 9-phosphate)
Metals and ions: Mg2+ (required, optimum 1.92 mM)
KM: 1 mM for N-acetylneuraminate 9-phosphate
Specific activity: 0.633 µmol/min/mg
Source tissue: erythrocyte
pH optimum: 7
Stability: albumin increases stability
Storage: 4°C, stable for at least 1 week

Ferwerda, W.; Blok, C.M.; van Rinsum, J. Synthesis of N-acetylneuraminic acid and of CMP-N-acetylneuraminic acid in the rat liver cell (1983), Biochem. J., 216, 87-92.
Organisms: Rattus norvegicus
Natural substrates and products: N-acetylneuraminate 9-phosphate + H2O -> ? (N-acetylneuraminic acid synthesis)
Substrates and products: N-acetylneuraminate 9-phosphate + H2O -> N-acetylneuraminate + phosphate
Localisation: cytosol
Source tissue: liver

Maliekal, P.; Vertommen, D.; Delpierre, G.; Van Schaftingen, E. Identification of the sequence encoding N-acetylneuraminate-9-phosphate phosphatase (2006), Glycobiology, 16, 165-172.
Organisms: Homo sapiens, Rattus norvegicus
Substrates and products: 6-phospho-D-gluconate + H2O -> D-gluconate + phosphate [Homo sapiens]; D-fructose 1,6-bisphosphate + H2O -> D-fructose 6-phosphate + phosphate [Homo sapiens]; shows no activity towards sorbitol 6-phosphate, 3-phospho-glycerate, phospho-serine, glycerol 3-phosphate, ribulose 5-phosphate, N-acetylmannosamine 6-phosphate, arabinose 5-phosphate, ribose 5-phosphate, glucosamine 6-phosphate, phosphoglycolate, fructose 6-phosphate, glycerol 2-phosphate, glucose 6-phosphate, mannose 6-phosphate, glucose 1-phosphate, phosphoenolpyruvate, and ATP [Homo sapiens]; N-acetylglucosamine 6-phosphate + H2O -> N-acetylglucosamine + phosphate [Homo sapiens]; N-acetylneuraminate 9-phosphate + H2O -> N-acetylneuraminate + phosphate [Homo sapiens, Rattus norvegicus]
Metals and ions: Mg2+ (dependent) [Homo sapiens, Rattus norvegicus]
Inhibitors (-): Ca2+ [Homo sapiens, Rattus norvegicus]; N-acetylneuraminate [Homo sapiens, Rattus norvegicus]; vanadate [Homo sapiens, Rattus norvegicus]
IC50: 0.012 mM for vanadate (in 25 mM HEPES, pH 7.4, 25 mM KCl, 1 mM MgCl2, 1 mM dithiothreitol, at 37°C) [Rattus norvegicus]; 0.019 mM for vanadate (in 25 mM HEPES, pH 7.4, 25 mM KCl, 1 mM MgCl2, 1 mM dithiothreitol, at 37°C) [Homo sapiens]; 0.45 mM for Ca2+ (in 25 mM HEPES, pH 7.4, 25 mM KCl, 1 mM MgCl2, 1 mM dithiothreitol, at 37°C) [Rattus norvegicus]; 15 mM for N-acetylneuraminate (in 25 mM HEPES, pH 7.4, 25 mM KCl, 1 mM MgCl2, 1 mM dithiothreitol, at 37°C) [Homo sapiens, Rattus norvegicus]
KM: 0.09 mM for N-acetylneuraminate 9-phosphate (in 25 mM HEPES, pH 7.4, 25 mM KCl, 1 mM MgCl2, 1 mM dithiothreitol, at 37°C) [Homo sapiens]; 0.43 mM for N-acetylneuraminate 9-phosphate (in 25 mM HEPES, pH 7.4, 25 mM KCl, 1 mM MgCl2, 1 mM dithiothreitol, at 37°C) [Rattus norvegicus]; 2.7 mM for 6-phospho-D-gluconate (in 25 mM HEPES, pH 7.4, 25 mM KCl, 1 mM MgCl2, 1 mM dithiothreitol, at 37°C) [Homo sapiens]; 5.9 mM for N-acetylglucosamine 6-phosphate (in 25 mM HEPES, pH 7.4, 25 mM KCl, 1 mM MgCl2, 1 mM dithiothreitol, at 37°C) [Homo sapiens]; 19.2 mM for D-fructose 1,6-bisphosphate (in 25 mM HEPES, pH 7.4, 25 mM KCl, 1 mM MgCl2, 1 mM dithiothreitol, at 37°C) [Homo sapiens]
Specific activity: 0.56 µmol/min/mg (crude extract, at 37°C) [Rattus norvegicus]; 684 µmol/min/mg (after 1221fold purification, at 37°C) [Rattus norvegicus]
Source tissue: liver [Rattus norvegicus]
Cloning: expressed in Escherichia coli as a fusion protein with a polyHis tag [Homo sapiens, Rattus norvegicus]
Purification: DEAE-Sepharose column chromatography, phenyl-Sepharose column chromatography, Sephacryl S-200 gel filtration, and UnoQ gel filtration [Rattus norvegicus]
Names used: N-acetylneuraminate-9-phosphate phosphatase [Homo sapiens, Rattus norvegicus]; Neu5Ac-9-Pase [Homo sapiens, Rattus norvegicus]; Neu5Ac-9-phosphate phosphatase [Homo sapiens, Rattus norvegicus]

Kim, S.H.; Constantine, K.L.; Duke, G.J.; Goldfarb, V.; Hunt, J.T.; Johnson, S.; Kish, K.; Klei, H.E.; McDonnell, P.A.; Metzler, W.J.; Mueller, L.; Poss, M.A.; Fairchild, C.R.; Bhide, R.S. Design, synthesis, functional and structural characterization of an inhibitor of N-acetylneuraminate-9-phosphate phosphatase: observation of extensive dynamics in an enzyme/inhibitor complex (2013), Bioorg. Med. Chem. Lett., 23, 4107-4111.
Organisms: Homo sapiens
Natural substrates and products: N-acetylneuraminate 9-phosphate + H2O -> N-acetylneuraminate + phosphate
KM: 0.047 mM for N-acetylneuraminate 9-phosphate (in 25 mM HEPES pH 7.5, 25 mM KCl, 1 mM MgCl2, 1 mM dithiothreitol, at 30°C)
Names used: HDHD4 (haloacid dehalogenase-like hydrolase domain containing 4); N-acetylneuraminate-9-phosphate phosphatase; Neu5Ac-9-Pase